ITPR1: pathway-derived functional interactions
Reactome functional interaction network. Organism: Homo sapiens.

- ITPR1 acts on [catalysis] STIM1.
- ITPR1 is acted on by [activation] PRKACA, PRKACB, PRKACG.
- ITPR1 is acted on by [catalysis] PRKG1, PRKG2.
- ITPR1 is acted on by [expression control] CEBPB, EP300, JUN, PRDM1, RAD21, REST, SIRT6, STAT3, TFAP2A.
- ITPR1 is functionally linked, without direction, to [same complex, same reaction, shared input] AHCYL1.
- ITPR1 is functionally linked, without direction, to [same complex] IRAG1.
- ITPR1 is functionally linked, without direction, to [same reaction] ITPR2, ITPR3.